MNXR198209: UDP-glucose:delphinidin 3-O-(6''-O-malonyl)-beta-D-glucoside-3'-O-beta-D-glucoside 5'-O-glucosyltransferase

Reaction: UDP (MNXM1102128) + ternatin C5 (MNXM1371481) + 2 H(+) (MNXM1) = UDP-alpha-D-glucose (MNXM1364019) + delphinidin 3-O-(6''-O-malonyl)-beta-D-glucoside-3'-O-beta-D-glucoside (MNXM1368815)
Mass and charge balanced.
Compounds:
- UDP (MNXM1102128; chebi:58223), C9H11N2O12P2, charge -3, SMILES O=C1C=CN([C@@H]2O[C@H](COP(=O)([O-])OP(=O)([O-])[O-])[C@@H](O)[C@H]2O)C(=O)N1
- ternatin C5 (MNXM1371481; chebi:58912), C36H40O25, charge -2, SMILES O=C([O-])CC(=O)OC[C@H]1O[C@@H](OC2=CC3=C([O-])C=C([O-])C=C3[O+]=C2C2=CC(O[C@@H]3O[C@H](CO)[C@@H](O)[C@H](O)[C@H]3O)=C(O)C(O[C@@H]3O[C@H](CO)[C@@H](O)[C@H](O)[C@H]3O)=C2)[C@H](O)[C@@H](O)[C@@H]1O
- H(+) (MNXM1; mnx:PROTON), H, charge 1, SMILES [H+]
- UDP-alpha-D-glucose (MNXM1364019; chebi:58885), C15H22N2O17P2, charge -2, SMILES O=C1C=CN([C@@H]2O[C@H](COP(=O)([O-])OP(=O)([O-])O[C@H]3O[C@H](CO)[C@@H](O)[C@H](O)[C@H]3O)[C@@H](O)[C@H]2O)C(=O)N1
- delphinidin 3-O-(6''-O-malonyl)-beta-D-glucoside-3'-O-beta-D-glucoside (MNXM1368815; chebi:58913), C30H31O20, charge -1, SMILES O=C([O-])CC(=O)OC[C@H]1O[C@@H](OC2=CC3=C([O-])C=C(O)C=C3[O+]=C2C2=CC(O)=C(O)C(O[C@@H]3O[C@H](CO)[C@@H](O)[C@H](O)[C@H]3O)=C2)[C@H](O)[C@@H](O)[C@@H]1O
EC numbers: 2.4.1.249 (delphinidin 3',5'-O-glucosyltransferase)

The same reaction in each source database:
- KEGG R07914 (UDP-glucose:delphinidin 3-O-(6''-O-malonyl)-beta-D-glucoside-3'-O-beta-D-glucoside 5'-O-glucosyltransferase): Delphinidin 3-O-(6''-O-malonyl)-beta-glucoside-3'-O-beta-glucoside + UDP-glucose <=> Ternatin C5 + UDP
- Rhea 26502: delphinidin 3-O-(6''-O-malonyl)-beta-D-glucoside-3'-O-beta-D-glucoside + UDP-alpha-D-glucose = ternatin C5 + UDP + 2 H(+)
